Pathway figure: Novel approaches to inhibitor design for the p110B PI 3-kinase
Paper: Novel approaches to inhibitor design for the p110β PI 3-kinase. Hashem A. Dbouk, et al. Trends Pharmacol Sci. ;34(3):149-153. PMC3606591, F1
Automatic matches of the figure's words to Homo sapiens gene names (unchecked): TEC, RHO, PTEN

Caption: The p110β/p85 dimer is activated both by binding to tyrosine phosphorylated receptors and their substrates, via the SH2 domains of p85, as well as by direct p110β binding to Gβγ subunits, in response to activation of G-protein coupled receptors. p110β/p85 dimers are also targeted to Rab5-positive early endosomes. p110β/p85 dimers signal in part by the production of PI[3,4,5]P3, which activates the Akt/mTOR pathway, TEC-family tyrosine kinases, Rho-family GTPases, and other downstream effectors. The targeting of p110β/p85 dimers to early endosomes may also contribute to PI[3]P production in this organelle, via the dephosphorylation of PIP3. However, kinase independent signaling of p110β/p85 dimers contributes to proliferation of PTEN-null tumor cells, as well as regulation of endocytic trafficking and autophagy.
